Involvement of host microRNAs in flavivirus-induced neuropathology: An update
Involvement of host microRNAs in flavivirus-induced neuropathology: An update. Atreye Majumdar, et al. J Biosci. 2022;47(3):54. PMC9425815, F4

Key miRNAs and their targets involved in the host cell response to DENV invasion. NFκB pathway regulation is most evident by miR-30e-targeted IκBα, miR-146-targeted TRAF6, let-7e-targeted EZH2 and vitamin D/miR-155-targeted SOCS5. miR-30e and miR-548g-3p directly restrict viral replication, while miR-223 has the same effect by targeting STMN1. miR-3614-5p targets ADAR1 to indirectly effect viral genome editing. miR-155 and let-7c directly regulate the transcription factor BACH1. Exosomal miR-148 taken up by microglia activates their inflammatory pathways by targeting the USP3-ATF3 axis.

Text mining of the figure suggests these Homo sapiens genes: STMN1, TRAF6, EZH2, MIR155, SOCS5, BACH1
